Complex: Gm130-Grasp65 complex
Species: Rattus norvegicus
Database: CORUM
Synonyms: Golga2-Gorasp1 complex
Functions: Golgi membrane; Golgi reassembly; vesicle-mediated transport
Cell line: NRK cells, Golgi membrane
Purification: fluorescence microscopy; affinity chromatography technologies
Reference: PMID 11739401

Subunits (2):
- Gorasp1 (golgi reassembly stacking protein 1): Golgi reassembly-stacking protein 1
- Golga2 (golgin A2): Golgin subfamily A member 2
